Organism: Cryptococcus deneoformans B-3501A
EC: 1.10.3.2
Specific function: Laccase that catalyzes the oxidation of certain aromatic compounds, including L-dopa, to quinones, which then polymerize to melanin (PubMed:1100669, PubMed:6807845, PubMed:6804444, PubMed:8760791). Able to oxidize a wide variety of aromatic diphenol and diamino groups in the ortho, meta, and para positions but not monophenolic groups such as in phenol, tyramine, or tyrosine (PubMed:8300520). Plays an important role in virulence (PubMed:8760791). Plays a role in dissemination to extrapulmonary sites but is not involved in pulmonary growth or in elicitation of cellular immune responses in the lung (PubMed:14977977).
Domains: Cu-oxidase (PF00394), Cu-oxidase_2 (PF07731), Cu-oxidase_3 (PF07732)

Associated metabolites:
Laccase

Gene Ontology:
Cellular component: cell wall; extracellular region
Molecular function: copper ion binding; hydroquinone:oxygen oxidoreductase activity

References:
PMID 15653466, PMID 8300520, PMID 11050543, PMID 1100669, PMID 6804444, PMID 8760791, PMID 11500433, PMID 14977977, PMID 15381117

Protein: Laccase-1 (gene LAC1, UniProt Q55P57, HMDBP13699); also called Diphenol oxidase 1